# Alpidem (USAN/INN)
KEGG drug D02833

Properties
* Formula: C21H23Cl2N3O
* Exact mass: 403.1218
* Mol weight: 404.33

Efficacy
* Antianxiety

Pathways of the targets
* Neuroactive ligand-receptor interaction (hsa04080)
* Serotonergic synapse (hsa04726)
* GABAergic synapse (hsa04727)

Interactions
* Drug interaction

Class
* Neuropsychiatric agent
* DG01836  Non-benzodiazepine sedative-hypnotics
* DG01567  GABA-A receptor agonist

Classification
* Drug groups > Neuropsychiatric agent > DG01836  Non-benzodiazepine sedative-hypnotics
* Drug groups > Neuropsychiatric agent > DG01567  GABA-A receptor agonist
* Target-based classification of drugs > Ion channels > Ligand-gated ion channels > GABA (ionotropic) > GABR

Cross-references
* CAS: 82626-01-5
* PubChem: 17396990
* LigandBox: D02833
* NIKKAJI: J33.130I
